Ddx60 (MGI:MGI:2384570)
Organism: Mus musculus
Type: Gene Ontology causal activity model

Annotated activities:
- Ddx60 has RNA binding [direct assay: PMID 21791617]
- Ddx60 acts causally upstream of or within defense response to virus [direct assay: PMID 21791617]
- Ddx60 has protein binding; input Ifih1 [physical interaction: PMID 21791617]
- Ddx60 has protein binding; input Rigi [physical interaction: PMID 21791617]
- Ddx60 has protein binding; input Exosc1 [physical interaction: PMID 21791617]
- Ddx60 has protein binding; input Exosc4 [physical interaction: PMID 21791617]
Other statements:
- Ddx60 (located in cytoplasm) [direct assay: PMID 21791617]